Type: protein
Organism: Homo sapiens

Targets:
[this protein] up-regulates WNT11 by binding. PMID 23151663
[this protein] up-regulates the activity of DOK7 by phosphorylation at Tyr395, Tyr405. PMID 20603078
[this protein] up-regulates the activity of [this protein] by phosphorylation. PMID 23458718

Regulator: MUSK
Identifier: O15146
Protein name: Muscle, skeletal receptor tyrosine-protein kinase